Ortholog: ferric enterobactin transport system substrate-binding protein
KEGG ortholog K23185
Symbol: fepB

Pathways:
- ABC transporters (map02010)

Functional classification:
- KEGG Orthology (KO) > Brite Hierarchies > Protein families: signaling and cellular processes > Transporters
- Transporters > ABC transporters, prokaryotic type > Metallic cation, iron-siderophore and vitamin B12 transporters > Iron-siderophore transporter

Genes in model organisms:
- Escherichia coli K-12 MG1655: fepB
- Pseudomonas aeruginosa PAO1: fepB

Cross-references:
- COG: COG4592
- TC: 3.A.1.14.2 3.A.1.14.6

References:
- Elkins MF and Earhart CF. Nucleotide sequence and regulation of the Escherichia coli gene for ferrienterobactin transport protein FepB. J Bacteriol 171:5443-51 (1989) PMID:2529253
